Organism: Homo sapiens
Source: Surfaceome, subclasses

Members (5):
1. MEGF10, MEGF11, PEAR1, SCARF1, SCARF2

Category: Class_F;SCAR